Reaction: Nitrile (MNXM728772) + 2 H2O (WATER) = NH4(+) (MNXM729302) + Carboxylate (MNXM739615)
Not balanced or not checked.

The same reaction in each source database:
- KEGG: Nitrile + 2 H2O <=> Carboxylate + Ammonia

Names: nitrile aminohydrolase; nitrilase; ricinine nitrilase; arylacetonitrilase; aliphatic nitrilase
EC numbers: 3.5.5.1 (nitrilase); 3.5.5.2 (ricinine nitrilase); 3.5.5.5 (arylacetonitrilase); 3.5.5.7 (aliphatic nitrilase)
Source identifiers: KEGG R00540
MetaNetX MNXR146951
